Organism: Homo sapiens
Category: Metabolic

Proteins
Cytochrome P450 3A4 (CYP3A4, P08684)

Compounds and other labels in the diagram
Esomeprazole; Liver

Description
Metabolites of Esomeprazole are predicted with biotransformer.

References
PMID 35536252, PMID 11181494, PMID 3460094, PMID 3267210

Pathway: Esomeprazole Predicted Metabolism Pathway (SMP0174705)